Curated chemical-gene interactions, Comparative Toxicogenomics Database
Organism: Chlorocebus aethiops

Effects on cell and tissue processes:
- the compound inhibits the reaction [fumonisin B1 results in increased cell death], in Kidney, Cell Line (PMID 25925693)

Compound: 3-methyladenine (MeSH C025946)
